Pathway: Siderophore biosynthesis
Organism: Staphylococcus aureus (strain 04-02981)

Class: Siderophore biosynthesis

Member: N-(2-amino-2-carboxyethyl)-L-glutamate synthase, gene sbnA (SA2981_0117), UniProt D3ERF5, EC 2.5.1.140
  O-phospho-L-serine + L-glutamate = N-[(2S)-2-amino-2-carboxyethyl]-L-glutamate + phosphate + H(+) [RHEA:52384]
  Cofactors: pyridoxal 5'-phosphate
  Evidence for the pathway: by similarity
